Organism: Homo sapiens
Source: UniProt family, family

Members (3):
1. MRPL3, RPL3, RPL3L

Category: Universal ribosomal protein uL3